Krt8 (MGI:MGI:96705)
GO-CAM causal activity model. Organism: Mus musculus.

Annotated activities:
- Krt8 acts causally upstream of or within tumor necrosis factor-mediated signaling pathway [PMID 10747083]
- Krt8 acts causally upstream of or within extrinsic apoptotic signaling pathway [PMID 10747083]
- Krt8 acts causally upstream of or within response to other organism [PMID 14576356]
- Krt8 acts causally upstream of or within cell differentiation involved in embryonic placenta development (occurs in extraembryonic component) [PMID 11062258]
- Krt8 acts causally upstream of or within hepatocyte apoptotic process [PMID 10747083]
- Krt8 has protein binding; input Ltbr [PMID 10747083]
Other statements:
- Krt8 (located in Z disc (part of cardiac muscle cell)) [PMID 15247274]
- Krt8 (located in cell periphery) [PMID 19487454]
- Krt8 (located in cell-cell junction (part of intestinal epithelial cell)) [PMID 23266329]
- Krt8 (located in intermediate filament) [PMID 10747083]
- Krt8 (located in sarcolemma (part of cardiac muscle cell)) [PMID 15247274]